# N-Succinyl-L-citrulline
KEGG compound C18048

## Properties
Formula: C10H17N3O6
Exact mass: 275.1117
Mol weight: 275.2585

## Reactions
Carbamoyl phosphate + N2-Succinyl-L-ornithine <=> Orthophosphate + N-Succinyl-L-citrulline (R08937, EC 2.1.3.11)

## Cross-references
PubChem: 96024268
ChEBI: 51309
